RPS0A (SGD:S000003446)
GO-CAM causal activity model. Organism: Saccharomyces cerevisiae S288C.

Annotated activities:
- RPS0A acts in endonucleolytic cleavage in ITS1 to separate SSU-rRNA from 5.8S rRNA and LSU-rRNA from tricistronic rRNA transcript (SSU-rRNA, 5.8S rRNA, LSU-rRNA) [PMID 14627813]
- RPS0A acts in cytoplasmic translation [PMID 8626693]
- RPS0A acts in endonucleolytic cleavage to generate mature 3'-end of SSU-rRNA from (SSU-rRNA, 5.8S rRNA, LSU-rRNA) [PMID 14627813]
- RPS0A acts in ribosomal small subunit assembly [PMID 8626693]
- RPS0A acts in ribosomal subunit export from nucleus [PMID 16246728]
- RPS0A has structural constituent of ribosome [PMID 8626693]
Other statements:
- RPS0A (located in cytoplasmic stress granule) [PMID 26777405]
- RPS0A (part of 90S preribosome) [PMID 12150911]
- RPS0A (part of cytosolic small ribosomal subunit) [PMID 8626693]